dihydro-O-methylsterigmatocystin (cpd24511) in ModelSEED biochemistry

formula C19H16O6, charge 0, mass 340.0; SMILES COc1cccc2oc3c4c(cc(OC)c3c(=O)c12)O[C@H]1OCC[C@@H]41; InChIKey WSBZDTWHZJNGKQ-ZRNGKTOUSA-N

Synonyms: 8-O-methyldihydrosterigmatocystin

MetaCyc CPD-4588

Formed in:
- S-Adenosyl-L-methionine + dihydrosterigmatocystin <=> S-Adenosyl-homocysteine + H+ + dihydro-O-methylsterigmatocystin (rxn25632, EC 2.1.1.110)
Consumed in:
- 2 NADPH + 2 O2 + 2 H+ + dihydro-O-methylsterigmatocystin => H2O + 2 NADP + CO2 + Methanol + Aflatoxin B2 (rxn25633)
- dihydro-O-methylsterigmatocystin => Aflatoxin G2 (rxn25635)
- 2 O2 + 2 Reduced flavin + dihydro-O-methylsterigmatocystin <=> H2O + CO2 + 2 H+ + Methanol + 2 Flavin + Aflatoxin B2 (rxn45711)